ATP:L-rhamnulose 1-phosphotransferase
KEGG reaction R03014

## Equation
ATP + L-Rhamnulose <=> ADP + L-Rhamnulose 1-phosphate

## Compounds
- ATP (C00002, C10H16N5O13P3)
- ADP (C00008, C10H15N5O10P2)
- L-Rhamnulose (C00861, C6H12O5)
- L-Rhamnulose 1-phosphate (C01131, C6H13O8P)

## Substrate-product pairs
- ATP / ADP (RC00002)
- L-Rhamnulose / L-Rhamnulose 1-phosphate (RC00017)

## Pathways
- Fructose and mannose metabolism (map00051)
- Metabolic pathways (map01100)
- Microbial metabolism in diverse environments (map01120)

## Enzymes
- rhamnulokinase (EC 2.7.1.5)

## Orthologs
- rhamnulokinase (rhaB, K00848): E. coli rhaB

## Cross-references
- RHEA: 20120
